MNXR201118: reaction in the MetaNetX namespace

Reaction: diphosphate + (E)-beta-farnesene = (2Z,6Z)-farnesyl diphosphate
Mass and charge balanced.
Compounds:
- diphosphate (MNXM11; chebi:33019), HO7P2, charge -3, SMILES [H]OP(=O)([O-])OP(=O)([O-])[O-]
- (E)-beta-farnesene (MNXM735671; chebi:10418), C15H24, charge 0, SMILES C=CC(=C)CC/C=C(\C)CCC=C(C)C
- (2Z,6Z)-farnesyl diphosphate (MNXM732546; chebi:60374), C15H25O7P2, charge -3, SMILES CC(C)=CCC/C(C)=C\CC/C(C)=C\COP(=O)([O-])OP(=O)([O-])[O-]

The same reaction in each source database:
- Rhea 68544: (2Z,6Z)-farnesyl diphosphate = (E)-beta-farnesene + diphosphate
